queuosine biosynthesis II (queuine salvage) (MetaCyc pathway; reactions matched in BKMS-react)

- tRNA-guanosine34 queuine transglycosylase (EC 2.4.2.64) [Homo sapiens QTRT1; Mus musculus Qtrt1]: guanine34 in tRNA + queuine = queuosine34 in tRNA + guanine
   note: natural substrates, nucleotide
   ids: MetaCyc QUEUOSINE-TRNA-RIBOSYLTRANSFERASE-RXN
Gene names in square brackets are Swiss-Prot proteins with that EC number.